7,8-dihydroneopterin triphosphate biosynthesis in Staphylococcus aureus (strain MRSA252)

Class: Cofactor biosynthesis

Sub-pathway: 7,8-dihydroneopterin triphosphate from GTP
Step 1 of 1: GTP cyclohydrolase FolE2, gene folE2 (SAR0570), UniProt Q6GJA3, EC 3.5.4.16
  GTP + H2O = 7,8-dihydroneopterin 3'-triphosphate + formate + H(+) [RHEA:17473]
  Evidence for the pathway: by sequence model
